Complex: Checkpoint clamp complex
Organism: Schizosaccharomyces pombe 972h-
Complex Portal accession: CPX-26422
Also called: 9-1-1 complex; Rad9-Hus1-Rad1 clamp complex

Enables the DNA repair pathways to restore the integrity of the DNA prior to DNA synthesis or separation of the replicated chromosomes. In response to genotoxic damage, the 9-1-1 complex is loaded around DNA by the Rad17-containing clamp loader. The DNA-bound 9-1-1 complex then facilitates ATR-mediated phosphorylation and activation of chk1 (O61661), a protein kinase that regulates S-phase progression, G2/M arrest, and replication fork stabilization.

Gene Ontology: 3'-5' exonuclease activity (GO:0008408); checkpoint clamp complex (GO:0030896); DNA damage checkpoint (GO:0000077)

Components:
- rad1 (DNA damage checkpoint control protein rad1, UniProt P22193)
- rad9 (DNA repair protein rad9, UniProt P26306)
- hus1 (Checkpoint protein hus1, UniProt P78955)

EC: 3.1.11.2
Evidence: biological system reconstruction evidence based on inference from background scientific knowledge used in manual assertion (ECO:0005547)
References: PMID 12808110, PMID 10648611